15-Demethoxy-epsilon-rhodomycin (cpd19904) in ModelSEED biochemistry

formula C29H33NO11, charge 0, mass 571.0; SMILES CC[C@@]1(O)C[C@H](O[C@H]2C[C@H]([NH+](C)C)[C@H](O)[C@H](C)O2)C2=C(C(=O)c3c(c(O)c4c(O)cccc4c3O)C2=O)[C@H]1C(=O)[O-]; InChIKey KXECXASZDNLKIJ-FUXNZPHBSA-N

KEGG C18641

Formed in:
- H2O + epsilon-Rhodomycin T <=> H+ + Methanol + 15-Demethoxy-epsilon-rhodomycin (rxn16178)
Consumed in:
- O2 + 2 GSH + H+ + 15-Demethoxy-epsilon-rhodomycin => H2O + CO2 + Oxidized glutathione + beta-Rhodomycin (rxn16179)